One subsystem of Bordbar2011_TissueSpecific-Myocyte_MetablicNetwork (BioModels MODEL1111070002), a genome-scale metabolic model of Homo sapiens: 4 reactions and 5 genes.

- 6,7-Dihydrobiopterin + H+ + Nicotinamide adenine dinucleotide - reduced <-> Nicotinamide adenine dinucleotide + Tetrahydrobiopterin in the cytoplasm. dihydropteridine reductase, encoded by NM_000320.1.
- 6-Pyruvoyl-5,6,7,8-tetrahydropterin + 2 H+ + 2 Nicotinamide adenine dinucleotide phosphate - reduced <-> 2 Nicotinamide adenine dinucleotide phosphate + Tetrahydrobiopterin in the cytoplasm. sepiapterin reductase, reversible, encoded by NM_003124.3.
- GTP + H2O -> 2-Amino-4-hydroxy-6-(erythro-1,2,3-trihydroxypropyl)dihydropteridine triphosphate + Formate + H+ in the cytoplasm. GTP cyclohydrolase I (EC 3.5.4.16), encoded by NM_001024024.1 or NM_000161.2.
- 2-Amino-4-hydroxy-6-(erythro-1,2,3-trihydroxypropyl)dihydropteridine triphosphate -> 6-Pyruvoyl-5,6,7,8-tetrahydropterin + Inorganic triphosphate in the cytoplasm. 6-pyruvoyltetrahydropterin synthase (EC 4.2.3.12), encoded by NM_000317.1.

Subsystem: Tetrahydrobiopterin